L-Glutamine + D-Fructose 6-phosphate = L-Glutamic acid + D-Glucosamine 6-phosphate ( Aminosugars metabolism )
Source: INOH, through Pathway Commons. Organism: Homo sapiens.
Genes (2): GFPT1, GFPT2
Small molecules (4): D-Fructose 6-phosphate; D-Glucosamine 6-phosphate; L-glutamic acid; L-glutamine
Pathway Commons derived these pairs by rule from the database's reactions. Any PMIDs belong to those reactions, and may not test the pair. Where INOH names a whole class, such as kinases, every member is listed, tested or not.

Network:
- Each of D-Glucosamine 6-phosphate, D-Fructose 6-phosphate, L-glutamic acid is consumed under control of GFPT1, GFPT2.
- L-glutamine is consumed under control of GFPT1, GFPT2 [PMID 1460020, 10198162, 11842094].
- Each of D-Glucosamine 6-phosphate, L-glutamic acid is used to produce D-Fructose 6-phosphate, L-glutamine.
- Each of D-Fructose 6-phosphate, L-glutamine is used to produce D-Glucosamine 6-phosphate, L-glutamic acid.
- Each of GFPT1, GFPT2 controls production of D-Fructose 6-phosphate, D-Glucosamine 6-phosphate, L-glutamic acid, L-glutamine.
- D-Glucosamine 6-phosphate reacts with L-glutamic acid.
- D-Fructose 6-phosphate reacts with L-glutamine.